Reaction: ATP + dAMP = ADP
Not balanced or not checked.
Compounds:
- ATP (MNXM3; chebi:30616), C10H12N5O13P3, charge -4, SMILES NC1=NC=NC2=C1N=CN2[C@@H]1O[C@H](COP(=O)([O-])OP(=O)([O-])OP(=O)([O-])[O-])[C@@H](O)[C@H]1O
- dAMP (MNXM432; chebi:58245), C10H12N5O6P, charge -2, SMILES NC1=NC=NC2=C1N=CN2[C@H]1C[C@H](O)[C@@H](COP(=O)([O-])[O-])O1
- ADP (MNXM40333; chebi:456216), C10H12N5O10P2, charge -3, SMILES NC1=NC=NC2=C1N=CN2[C@@H]1O[C@H](COP(=O)([O-])OP(=O)([O-])[O-])[C@@H](O)[C@H]1O

The same reaction in each source database:
- ModelSEED: ATP + dAMP = ADP

Names: (deoxy)adenylate kinase
EC numbers: 2.7.4.11 ((deoxy)adenylate kinase)
Source identifiers: ModelSEED rxn45160
MetaNetX MNXR186142
